Ortholog: binder of sperm protein
KEGG ortholog K24474
Symbol: BSPH, ELSPBP2

Functional classification:
* KEGG Orthology (KO) > Brite Hierarchies > Protein families: signaling and cellular processes > Domain-containing proteins not elsewhere classified
* Domain-containing proteins not elsewhere classified > Fibronectin (FN) domain-containing proteins > Fibronectin type II domain-containing proteins

Genes in model organisms:
* Homo sapiens (human): BSPH1
* Mus musculus (house mouse): Bsph1, Bsph2
* Rattus norvegicus (rat): Bsph1

References:
* Lefebvre J et al. Genomic structure and tissue-specific expression of human and mouse genes encoding homologues of the major bovine seminal plasma proteins. Mol Hum Reprod 13:45-53 (2007) doi:10.1093/molehr/gal098
